Organism: Homo sapiens
Source: DisGeNet, disease

Members (43):
- APOE, BCHE, CASP1, CBLB, CD40, CD58, CD6, CLDN11, CLEC16A, CNR1, GC, HLA-DPB1, HLA-DQB1, HLA-DRA, HLA-DRB1, ICAM1, IFNB1, IFNG, IL10, IL12A, IL17A, IL1B, IL1RN, IL2RA, IL7, IL7R, IRF8, KCNJ10, KIF1B, MCAM, NLRP3, P2RX7, POMC, RBPJ, SELE, SLC11A1, STAT4, TNFAIP3, TNFRSF1A, TNFSF14, TYK2, VCAM1, VDR

Category: Multiple Sclerosis